EC 1.8.5.3: dimethylsulfoxide reductase (BRENDA) (part 1 of 4)
Synonyms: dimethyl sulfoxide/trimethylamine N-oxide reductase, DmsA, DmsABC, DmsC, DMSO reductase, DMSOR
MetaCyc pathways: NADH to dimethyl sulfoxide electron transfer; formate to dimethyl sulfoxide electron transfer; hydrogen to dimethyl sulfoxide electron transfer

Protein:
- Rhodobacter capsulatus, synthetic construct, Cereibacter sphaeroides, Escherichia coli, Cereibacter sphaeroides f.s. denitrificans, Actinobacillus pleuropneumoniae, Actinobacillus pleuropneumoniae serotype 7, Proteus mirabilis, Shewanella piezotolerans, Shewanella piezotolerans WP3 [Schneider 1996, Fischer 1993, Hilton 1996, Adams 1999, Cheng 2005, Abo 1995, Miguel 1991, McNamara 2005, Solomon 1997, Simala-Grant 1998, Ridge 2004, Daruwala 1991, Baltes 2003, George 2007a, George 2007b, Sambasivarao 1991, Zhao 1998, Rothery 1999, Johnson 2001, Simala-Grant 1996, Hanlon 1998, Masui 1992, Turner 1997, Schindelin 1996, Xiong 2017]
- further papers [Mintmier 2021]
- dmsA (P18775); Escherichia coli, Escherichia coli K12 [Tang 2013, Tang 2011, Ha 2014, Miralles-Robledillo 2019, Wells 2020]
- dmsA (P45004); Haemophilus influenzae, Haemophilus influenzae ATCC 51907, Haemophilus influenzae DSM 11121, Haemophilus influenzae KW20, Haemophilus influenzae RD [Dhouib 2021]
- dmsA (Q57366) (Rhodobacter sphaeroides); Cereibacter sphaeroides [Kc 2021, Kirk 2020]
- dmsA (Q57366) (Rhodobacter sphaeroides strain 16); Cereibacter sphaeroides [Pacheco 2018]
- dmsA (Q9HR74); Halobacterium salinarum, Halobacterium salinarum ATCC 700922, Halobacterium salinarum JCM 11081 [Miralles-Robledillo 2019]
- dorA (Q52675); Rhodobacter capsulatus [Bray 2001, Stewart 2000, Hernandez-Marin 2010, Li 2013, Kc 2021, Kirk 2020]

Reaction and mechanism:
- dimethylsulfide + menaquinone + H2O = dimethylsulfoxide + menaquinol (according to density functional theory, the reaction between dimethyl sulfoxide and the model complex [Mo(OPh)(C2S2H2)2]- proceeds in one associative step. In the optimized transition state, the bond between the metal and dimethyl sulfoxide is being formed through the oxygen atom of dimethyl sulfoxide while the S-O bond in the substrate is weakening); Rhodobacter capsulatus [Hernandez-Marin 2010]
- dimethylsulfide + menaquinone + H2O = dimethylsulfoxide + menaquinol (computational studies show that the enzyme follows a two-step associative mechanism with the binding of dimethylsulfoxide in the first step and the oxygen-atom transfer and dissociation of the dimethylsulfide product in the second step. The first transition state is close in energy to the intermediate (within about 10 kJ/mol), whereas the rate-limiting barrier is observed for the second step); Rhodobacter capsulatus [Li 2013]
- dimethylsulfide + menaquinone + H2O = dimethylsulfoxide + menaquinol (reaction mechanism, overview. Reactions of reduced enzyme with DMSO are biphasic in the pH 6-10 range, and reveal a fast initial substrate binding phase followed by a catalytic phase that is independent of the substrate concentration. Spectral deconvolution of the absorption spectrum over the time course of the reaction reveals contributions from four distinct species that are catalytically relevant. These include an oxidized Mo(VI) state, a one-electron reduced Mo(V) high-g split intermediate, fully reduced enzyme in the Mo(IV) state, and a reduced enzyme form with DMSO bound to the Mo site. The distorted trigonal prismatic active site structure in DMSO reductase imparts significant electronic structure contributions to enzymatic catalysis); Cereibacter sphaeroides [Kirk 2020]
- dimethylsulfide + menaquinone + H2O = dimethylsulfoxide + menaquinol (reaction mechanism, overview. The distorted trigonal prismatic active site structure in DMSO reductase imparts significant electronic structure contributions to enzymatic catalysis); Rhodobacter capsulatus [Kirk 2020]

Natural substrates and products:
- dimethylsulfide + menaquinone + H2O -> dimethylsulfoxide + menaquinol; Escherichia coli [Ha 2014]
- dimethylsulfoxide + menaquinol -> dimethylsulfide + menaquinone + H2O; Shewanella piezotolerans, Shewanella piezotolerans WP3, Haemophilus influenzae, Haemophilus influenzae RD, Haemophilus influenzae DSM 11121, Haemophilus influenzae KW20, Haemophilus influenzae ATCC 51907, Rhodobacter capsulatus, Cereibacter sphaeroides, Escherichia coli, Halobacterium salinarum, Escherichia coli K12, Halobacterium salinarum ATCC 700922, Halobacterium salinarum JCM 11081 [Xiong 2017, Dhouib 2021, Kc 2021, Miralles-Robledillo 2019, Pacheco 2018, Kirk 2020, Wells 2020]

Substrates and products:
- Second-order rate constants for the two-electron reduction and reoxidation reactions at pH 5.5 are 190000 and 430 per M and s, respectively, while at pH 8.0, the catalytic step is rate-limiting. Kinetically, for the two-electron reactions, the enzyme is more effective in dimethylsulfide oxidation than in dimethylsulfoxide reduction. Reduction of DMSOR by dimethylsulfide is incomplete below 1 mM dimethylsulfide but complete at higher concentrations. Reoxidation of the dimethylsulfide-reduced state by dimethylsulfoxide is always incomplete; Rhodobacter capsulatus [Adams 1999]
- enzyme catalyses the enantioselective reduction of (R)-sulfoxides; Escherichia coli, Rhodobacter capsulatus, Proteus mirabilis [Hanlon 1998]
- enzyme catalyses the enantioselective reduction of (S)-sulfoxides; Rhodobacter capsulatus [Hanlon 1998]
- for all substrates studied, enzyme catalyzes deoxygenation of (S)-sulfoxides predominantly; Cereibacter sphaeroides, Cereibacter sphaeroides f.s. denitrificans [Abo 1995]
- for the reduction of dimethylsulfoxide, NADH, formate, lactate, reduced benzyl viologen, reduced methyl viologen, and dithionite can serve as electron donors. Menaquinone is involved in electron transport during dimethylsulfoxide reduction; Escherichia coli [Miguel 1991]
- formation of the intermediate formed by reaction of DMSOR with dimethylsulfide occurs at a redox potential that is 80 mV higher than that required for reduction of Mo(VI) to Mo(IV) in the free enzyme. In the back-assay the Mo(IV) state may at least in part be by-passed via two successive one electron-reactions of the intermediate with the electron-acceptor; Rhodobacter capsulatus [Bray 2001]
- (ethylsulfinyl)benzene + reduced benzyl viologen -> (ethylsulfanyl)benzene + H2O + oxidized benzyl viologen (90% of the rate with dimethysulfoxide); Cereibacter sphaeroides, Cereibacter sphaeroides f.s. denitrificans [Abo 1995]
- (methylsulfinyl)benzene + reduced benzyl viologen -> (methylsulfanyl)benzene + H2O + oxidized benzyl viologen (150% of the rate with dimethysulfoxide); Cereibacter sphaeroides, Cereibacter sphaeroides f.s. denitrificans [Abo 1995]
- (propan-2-ylsulfinyl)benzene + reduced benzyl viologen -> (propan-2-ylsulfanyl)benzene + H2O + oxidized benzyl viologen (35% of the rate with dimethysulfoxide); Cereibacter sphaeroides, Cereibacter sphaeroides f.s. denitrificans [Abo 1995]
- (propylsulfanyl)benzene + reduced benzyl viologen -> (propylsulfinyl)benzene + H2O + oxidized benzyl viologen (35% of the rate with dimethysulfoxide); Cereibacter sphaeroides, Cereibacter sphaeroides f.s. denitrificans [Abo 1995]
- (R)-ethyl 2-pyridyl sulfoxide + reduced methyl viologen + H2O -> ethyl 2-pyridyl sulfide + oxidized methyl viologen; Escherichia coli, Rhodobacter capsulatus, Proteus mirabilis [Hanlon 1998]
- (R)-methoxymethyl phenyl sulfoxide + reduced methyl viologen + H2O -> methoxymethyl phenyl sulfide + oxidized methyl viologen; Escherichia coli, Rhodobacter capsulatus, Proteus mirabilis [Hanlon 1998]
- (R)-methyl p-tolyl sulfoxide + reduced methyl viologen + H2O -> methyl p-tolyl sulfide + oxidized methyl viologen; Escherichia coli, Rhodobacter capsulatus, Proteus mirabilis [Hanlon 1998]
- (R)-methylthiomethyl methyl sulfoxide + reduced methyl viologen + H2O -> methylthiomethyl methyl sulfide + oxidized methyl viologen; Escherichia coli, Rhodobacter capsulatus, Proteus mirabilis [Hanlon 1998]
- (S)-ethyl 2-pyridyl sulfoxide + reduced methyl viologen + H2O -> ethyl 2-pyridyl sulfide + oxidized methyl viologen; Rhodobacter capsulatus [Hanlon 1998]
- (S)-methoxymethyl phenyl sulfoxide + reduced methyl viologen + H2O -> methoxymethyl phenyl sulfide + oxidized methyl viologen; Rhodobacter capsulatus [Hanlon 1998]
- (S)-methyl p-tolyl sulfoxide + reduced methyl viologen + H2O -> methyl p-tolyl sulfide + oxidized methyl viologen (catalyses the selective removal of (S)-methyl p-tolyl sulfoxide from a racemic mixture of methyl p-tolyl sulfoxide, resulting in an 88 O/o recovery of enantiomerically pure (R)-methyl p-tolyl sulfoxide); Rhodobacter capsulatus [Hanlon 1998]
- (S)-methylthiomethyl methyl sulfoxide + reduced methyl viologen + H2O -> methylthiomethyl methyl sulfide + oxidized methyl viologen; Rhodobacter capsulatus [Hanlon 1998]
- 1-bromo-4-(methylsulfinyl)benzene + reduced benzyl viologen -> 1-bromo-4-(methylsulfanyl)benzene + H2O + oxidized benzyl viologen (180% of the rate with dimethysulfoxide); Cereibacter sphaeroides [Abo 1995]
- 1-methyl-4-(methylsulfinyl)benzene + reduced benzyl viologen -> 1-methyl-4-(methylsulfanyl)benzene + H2O + oxidized benzyl viologen (150% of the rate with dimethysulfoxide); Cereibacter sphaeroides [Abo 1995]
- 2-carboxypyridine N-oxide + reduced benzyl viologen + H2O -> 2-carboxypyridine + oxidized benzyl viologen; Escherichia coli [Simala-Grant 1996]
- 2-chloropyridine N-oxide + reduced benzyl viologen + H2O -> 2-chloropyridine + oxidized benzyl viologen; Escherichia coli [Simala-Grant 1996]
- 2-hydroxymethylpyridine N-oxide + reduced benzyl viologen + H2O -> 2-hydroxymethylpyridine + oxidized benzyl viologen; Escherichia coli [Simala-Grant 1996]
- 2-mercaptopyridine N-oxide + reduced benzyl viologen + H2O -> 2-mercaptopyridine + oxidized benzyl viologen; Escherichia coli [Simala-Grant 1996]
- 2-methylpyridine N-oxide + reduced benzyl viologen + H2O -> 2-methylpyridine + oxidized benzyl viologen; Escherichia coli [Simala-Grant 1996]
- 3-amidopyridine N-oxide + reduced benzyl viologen + H2O -> 3-amidopyridine + oxidized benzyl viologen; Escherichia coli [Simala-Grant 1996]
- 3-carboxypyridine N-oxide + reduced benzyl viologen + H2O -> 3-carboxypyridine + oxidized benzyl viologen; Escherichia coli [Simala-Grant 1996]
- 3-hydroxymethylpyridine N-oxide + reduced benzyl viologen + H2O -> 3-hydroxymethylpyridine + oxidized benzyl viologen; Escherichia coli [Simala-Grant 1996]
- 3-hydroxypyridine N-oxide + reduced benzyl viologen + H2O -> 3-hydroxypyridine + oxidized benzyl viologen; Escherichia coli [Simala-Grant 1996]
- 3-methylpyridine N-oxide + reduced benzyl viologen + H2O -> 3-methylpyridine + oxidized benzyl viologen; Escherichia coli [Simala-Grant 1996]
- 3alpha-hydroxybenzylpyridine N-oxide + reduced benzyl viologen + H2O -> 3alpha-hydroxybenzylpyridine + oxidized benzyl viologen; Escherichia coli [Simala-Grant 1996]
- 4-carboxypyridine N-oxide + reduced benzyl viologen + H2O -> 4-carboxypyridine + oxidized benzyl viologen; Escherichia coli [Simala-Grant 1996]
- 4-chloropyridine N-oxide + reduced benzyl viologen + H2O -> 4-chloropyridine + oxidized benzyl viologen; Escherichia coli [Simala-Grant 1996]
- 4-hydroxymethylpyridine N-oxide + reduced benzyl viologen + H2O -> 4-hydroxymethylpyridine + oxidized benzyl viologen; Escherichia coli [Simala-Grant 1996]
- 4-methylmorpholine N-oxide + reduced benzyl viologen + H2O -> 4-methylmorpholine + oxidized benzyl viologen; Escherichia coli [Simala-Grant 1996]
- 4-methylpyridine N-oxide + reduced benzyl viologen + H2O -> 4-methylpyridine + oxidized benzyl viologen; Escherichia coli [Simala-Grant 1996]
- 4-phenylpyridine N-oxide + reduced benzyl viologen + H2O -> 4-phenylpyridine + oxidized benzyl viologen; Escherichia coli [Simala-Grant 1996]
- [(methylsulfinyl)methyl]benzene + reduced benzyl viologen -> [(methylsulfanyl)methyl]benzene + H2O + oxidized benzyl viologen (130% of the rate with dimethysulfoxide); Cereibacter sphaeroides [Abo 1995]
- adenosine-1N-oxide + reduced dichlorophenolindophenol <=> adenine + H2O + oxidized dichlorophenolindophenol; Cereibacter sphaeroides [Johnson 2001]
- CymA, a cytoplasmic membrane-bound tetraheme c-type cytochrome, serves as a preferential electron transport protein for the type I and type VI DMSO reductases, in which type VI accepts electrons from CymA in a DmsE and DmsF-independent manner Shewanella piezotolerans ? CymA, a cytoplasmic membrane-bound tetraheme c-type cytochrome, serves as a preferential electron transport protein for the type I and type VI DMSO reductases, in which type VI accepts electrons from CymA in a DmsE and DmsF-independent manner; products: (not stated); Shewanella piezotolerans WP3 [Xiong 2017]
- dimethyl sulfoxide + reduced methyl viologen <=> dimethyl sulfide + H2O + oxidized methyl viologen; Rhodobacter capsulatus [Stewart 2000]
- dimethyldodecylamine N-oxide + reduced benzyl viologen + H2O -> dimethyldodecylamine + oxidized benzyl viologen; Escherichia coli [Simala-Grant 1996]
- dimethylsulfide + H2O + oxidized benzyl viologen <=> dimethylsulfoxide + reduced benzyl viologen; Rhodobacter capsulatus [Adams 1999]
- dimethylsulfide + H2O + oxidized methyl viologen <=> dimethylsulfoxide + reduced methyl viologen; Rhodobacter capsulatus [Adams 1999]
- dimethylsulfide + H2O + pyridine N-oxide -> dimethylsulfoxide + pyridine; Escherichia coli [Simala-Grant 1998]
- dimethylsulfoxide + 2,3-dimethyl-1,4-naphthoquinol <=> dimethylsulfide + H2O + 2,3-dimethyl-1,4-naphthoquinone; Escherichia coli [Simala-Grant 1998]
- dimethylsulfoxide + menaquinol -> dimethylsulfide + menaquinone + H2O; Shewanella piezotolerans, Shewanella piezotolerans WP3 [Xiong 2017]
- dimethylsulfoxide + methyl viologen -> dimethylsulfide + oxidized methyl viologen + H2O; Cereibacter sphaeroides [Pacheco 2018]
- dimethylsulfoxide + methyl viologen -> dimethylsulfide + oxidized methyl viologen + H2O (activity of mutant C176D of periplasmic nitrate reductase NapA (EC 1.9.6.1), no activity with wild-type NapA or C176S/A NapA mutants); Escherichia coli [Mintmier 2021]
- dimethylsulfoxide + reduced benzyl viologen + H2O -> dimethylsulfide + oxidized benzyl viologen; Escherichia coli [Simala-Grant 1996]
- dimethylsulfoxide + reduced benzyl viologen -> dimethylsulfide + H2O + oxidized benzyl viologen; Cereibacter sphaeroides [Abo 1995]
- dimethylsulfoxide + reduced benzyl viologen <=> dimethylsulfide + H2O + oxidized benzyl viologen; Rhodobacter capsulatus, Escherichia coli [Adams 1999, Simala-Grant 1998]
- dimethylsulfoxide + reduced dichlorophenolindophenol <=> dimethylsulfide + H2O + oxidized dichlorophenolindophenol; Cereibacter sphaeroides [Johnson 2001]
- dimethylsulfoxide + reduced methyl viologen <=> dimethylsulfide + H2O + oxidized methyl viologen; Rhodobacter capsulatus [Adams 1999, Ridge 2004]
- dithane 1-oxide + reduced benzyl viologen + H2O -> dithane + oxidized benzyl viologen; Escherichia coli [Simala-Grant 1996]
- DL-methionine sulfoxide + menaquinol -> DL-methionine sulfide + menaquinone + H2O; Haemophilus influenzae, Haemophilus influenzae RD, Haemophilus influenzae DSM 11121, Haemophilus influenzae KW20, Haemophilus influenzae ATCC 51907 [Dhouib 2021]
- DL-methyl phenyl sulfoxide + reduced benzyl viologen + H2O -> DL-methyl phenyl sulfide + oxidized benzyl viologen; Escherichia coli [Simala-Grant 1996]
- methionine sulfoxide + reduced benzyl viologen + H2O -> methionine + oxidized benzyl viologen; Escherichia coli [Simala-Grant 1996]
- methionine sulfoxide + reduced dichlorophenolindophenol <=> methionine + H2O + oxidized dichlorophenolindophenol; Cereibacter sphaeroides [Johnson 2001]
- pyridine N-oxide + reduced benzyl viologen + H2O -> pyridine + oxidized benzyl viologen; Escherichia coli [Simala-Grant 1996]
- S-biotin sulfoxide + menaquinol -> S-biotin sulfide + menaquinone + H2O; Haemophilus influenzae, Haemophilus influenzae RD, Haemophilus influenzae DSM 11121, Haemophilus influenzae KW20, Haemophilus influenzae ATCC 51907 [Dhouib 2021]
- tetramethylene sulfoxide + reduced benzyl viologen + H2O -> tetramethylene sulfide + oxidized benzyl viologen; Escherichia coli [Simala-Grant 1996]
- trimethylamine N-oxide + reduced benzyl viologen + H2O -> trimethylamine + oxidized benzyl viologen; Escherichia coli [Simala-Grant 1996]
- trimethylamine N-oxide + reduced benzyl viologen -> trimethylamine + oxidized benzyl viologen; Escherichia coli [Tang 2011]
- trimethylamine N-oxide + reduced dichlorophenolindophenol <=> trimethylamine + H2O + oxidized dichlorophenolindophenol; Cereibacter sphaeroides [Johnson 2001]
- trimethylamine N-oxide + reduced lapachol -> trimethylamine + oxidized lapachol; Escherichia coli [Tang 2011]
- trimethylamine-N-oxide + menaquinol -> ? + menaquinone + H2O; Haemophilus influenzae, Haemophilus influenzae RD, Haemophilus influenzae DSM 11121, Haemophilus influenzae KW20, Haemophilus influenzae ATCC 51907 [Dhouib 2021]
- trimethylamine-N-oxide + reduced methyl viologen <=> trimethylamine + H2O + oxidized methyl viologen; Rhodobacter capsulatus [Ridge 2004]

Cofactors:
- kinetic and spectroscopic analysis of molybdenum-DMSO reductase and a tungsten-substituted form of DMSO reductase, overview. Partial reduction with sodium dithionite yields a well-resolved W(V) EPR signal of the so-called high-g split type that exhibits markedly greater g-anisotropy than the corresponding Mo(V) signal of the native form of the enzyme, with the g values shifted to higher magnetic field by as much as DELTAgave = 0.056. Deuteration of the enzyme confirms that the coupled proton is solvent-exchangeable, allowing to accurately simulate the tungsten hyperfine coupling. Global curve-fitting analysis of UV/vis absorption spectra observed in the course of the reaction of the tungsten-substituted enzyme with sodium dithionite affords a well-defined absorption spectrum for the W(V) species. The absorption spectrum for this species exhibits significantly larger molar extinction coefficients than either the reduced or the oxidized spectrum. This spectrum, in conjunction with those for fully oxidized W(VI) and fully reduced W(IV) enzyme, is used to deconvolute the absorption spectra seen in the course of turnover, in which the enzyme is reacted with sodium dithionite and DMSO, demonstrating that the W(V) is an authentic catalytic intermediate that accumulates to approximately 50% of the total enzyme in the steady state; Cereibacter sphaeroides [Pacheco 2018]
- tungsten is present as cofactor in tungsten enzymes, sharing a lot of resemblances with the MoCo of DMSO reductases; Escherichia coli, Halobacterium salinarum [Miralles-Robledillo 2019]
- [4Fe-4S]-center (role for the cluster in directing molybdenum cofactor assembly during enzyme maturation. The cluster is predicted to be in close proximity to the molybdo-bis(pyranopterin guanine dinucleotide) cofactor, which provides the site of dimethyl sulfoxide reduction); Escherichia coli [Tang 2011]
- bis(molybdopterin guanine dinucleotide)molybdenum cofactor (presence of a monooxo molybdenum cofactor containing two molybdopterin guanine dinucleotides that asymmetrically coordinate the molybdenum through their dithiolene groups. One of the pterins exhibits different coordination modes to the molybdenum between the oxidized and reduced states, whereas the side chain oxygen of Ser147 coordinates the metal in both states); Cereibacter sphaeroides [Schindelin 1996]
- bis(molybdopterin guanine dinucleotide)molybdenum cofactor (protein contains 1 mol of molybdenum, 4 mol of organic phosphate, and 2 mol of guanine per mole of protein); Cereibacter sphaeroides [Hilton 1996]
- bis(molybdopterin guanine dinucleotide)molybdenum cofactor (the bis-molybdopterin guanine dinucleotide cofactor of the single chain protein has the molybdenum ion bound to the cis-dithiolene group of only one molybdopterin guanine dinucleotide molecule. Three additional ligands, two oxo groups and the oxygen of a serine side-chain, are bound to the molybdenum ion. The second molybdopterin system is not part of the ligand sphere of the metal center); Rhodobacter capsulatus [Schneider 1996]
- CymA serves as a preferential electron transport protein for the type I and type VI DMSO reductases, in which type VI accepts electrons from CymA in a DmsE- and DmsF-independent manner. DmsE passes electrons to DmsA1 for DMSO reduction. In-frame deletion mutagenesis of dmsE (swp3461) and analysis; Shewanella piezotolerans [Xiong 2017]
- Fe-S center (significant spin-spin interaction between the reduced [4Fe-4S] cluster of subunit DmsB and the Mo(V) of the Mo-bisMGD of subunit DmsA. This interaction is significantly modified in a DmsA-C38S mutant that contains a [3Fe-4S] cluster in DmsA); Escherichia coli [Rothery 1999]
- Fe-S center residues Pro80, Ser81, Cys102, and Tyr104 of electron transfer subunit DmsB are located at the DmsB-DmsC interface and are critical for the transfer of electrons from MQH2 to iron-sulfur cluster FS4; Escherichia coli [Cheng 2005]
- menaquinone; Shewanella piezotolerans [Xiong 2017]
- methyl viologen; Cereibacter sphaeroides, Escherichia coli [Pacheco 2018, Mintmier 2021]
- molybdenum bis-molybdopterin guanine dinucleotide (reaction profile for oxygen atom transfer from dimethylsulfoxide to [Mo(IV)(OMe)(S2C2H2)2]1- compared to the corresponding reaction with [W(IV)(OMe)(S2C2H2)2]1-. Both reaction profiles involve two transition states separated by a well-defined intermediate. The second transition state TS2 is clearly rate-limiting for the Mo system, and the two transition states have a similar energy for the W system. The activation energy for oxygen atom transfer from dimethylsulfoxide to [W(IV)(OMe)(S2C2H2)2]1- is ca. 23 kJ per mol lower for the corresponding reaction with Mo, consistent with the significantly faster rate of reduction of dimethylsulfoxide by Rhodobacter capsulatus W-dimethylsulfoxide reductase than by its Mo counterpart. The geometrical constraints imposed by the protein on the metal centre of the Mo- and W-dimethylsulfoxide reductases facilitate oxygen atom transfer by favouring a trigonal prismatic geometry for the transition state TS2 that is close to that observed for the metal in the oxidised form of each of these enzymes. The major effect of different tautomers of a simplified form of the pyran ring-opened, dihydropterin state, a significant lowering of the activation barrier associated with TS2, is observed for a protonated form of a tautomer that involves conjugation between the pyrazine and metallodithiolene rings); synthetic construct [McNamara 2005]
- molybdenum bis-molybdopterin guanine dinucleotide (the molybdenum cofactor in dimethylsulfoxide reductase is bis(molybdopterin guanine dinucleotide) molybdenum. Protein contains 1 mol Mo and 2 mol GMP. Approximately 2 mol. electrons/2 mol molybdopterin guanine dinucleotide reduce 2,6-dichloroindophenol. Presence of one molybdopterin guanine dinucleotide moiety with a pyrazine ring at the oxidation level of a dihydropteridine and one molybdopterin guanine dinucleotide moiety with a pyrazine ring at the oxidation level of a fully aromatic pteridine); Rhodobacter capsulatus [Solomon 1997]
- molybdenum cofactor; Escherichia coli [Wells 2020]
- molybdenum cofactor (MoCo, the cofactor coordinates organic molybdopterin to molybdenum, over 50 different molybdopterin enzymes are known to catalyze a variety of chemistries in the cycling of C, N, S, As, and Se, all relying on the same basic cofactor, the MoCo. Kinetic consequences of the exchange of the endogenous ligand to molybdenum with other ligands within the cofactor of DMSO reductase family enzymes, overview. The mutant C176D of periplasmic nitrate reductase NapA (EC 1.9.6.1) is active with DMSO (and artificial cosubstrate methyl viologen), while the wild-type NapA is not); Escherichia coli [Mintmier 2021]
- molybdenum cofactor (Moco); Cereibacter sphaeroides [Pacheco 2018]
- molybdenum cofactor (pterin-based cofactor MoCo, molybdenum is not active in cells until it forms the MoCo. The DMSO reductases family cofactor is the bis-molybdopterin-guanine dinucleotide (Bis-MGD) and it is composed by two pyranopterin molecules (instead of one pyranopterin as in sulfite oxidases and xanthine oxidases families), which are conjugated with nucleosides: cytosine or guanosine. In this family, the Mo atom in the MoCo is coordinated by four sulfur atoms of the pyranopterins rings and by an inorganic ion that could be selenium, oxygen, or sulfur atoms. In almost all cases, another ligand that has a role in coordination comes from an amino acid side chain that can be aspartate, serine, cysteine, and selenocysteine. Depending on this amino acid, the DMSO reductases can be classified in three types: cysteine or selenocysteine for type I, an aspartate for type II, and serine residue for type III. Enzyme DmsA is a type III enzyme); Escherichia coli [Miralles-Robledillo 2019]
- molybdenum cofactor (pterin-based cofactor MoCo, molybdenum is not active in cells until it forms the MoCo. The DMSO reductases family cofactor is the bis-molybdopterin-guanine dinucleotide (Bis-MGD) and it is composed by two pyranopterin molecules (instead of one pyranopterin as in sulfite oxidases and xanthine oxidases families), which are conjugated with nucleosides: cytosine or guanosine. In this family, the Mo atom in the MoCo is coordinated by four sulfur atoms of the pyranopterins rings and by an inorganic ion that could be selenium, oxygen, or sulfur atoms. In almost all cases, another ligand that has a role in coordination comes from an amino acid side chain that can be aspartate, serine, cysteine, and selenocysteine. Depending on this amino acid, the DMSO reductases can be classified in three types: cysteine or selenocysteine for type I, an aspartate for type II, and serine residue for type III. Enzyme DmsA is a type III enzyme. The Mo amino acid ligand in the MoCo of Halobacterium salinarum DmsA is an aspartate residue in all halophilic archaea instead of a serine residue); Halobacterium salinarum [Miralles-Robledillo 2019]
- molybdenum cofactor (pterin-based cofactor MoCo, the unique cofactor contains the ligand pyranopterin ene-1,2-dithiolate. Mechanism for mature Moco formation, overview. Bacterial DMSO reductase family enzymes possess a bis-molybdopterin guanine dinucleotide (bis-MGD) cofactor that is obtained by adding GMP to the MPT terminal phosphates. Enzymes that belong to the DMSO reductase enzyme family possess two coordinated MPTs, with one of the MPTs adopting an SO family configuration and the other a more distorted XO enzyme family structure, role of MPT in catalysis); Rhodobacter capsulatus, Cereibacter sphaeroides [Kirk 2020]
- molybdenum cofactor (residue W116 forms a hydrogen bond with a single oxo ligand bound to the molybdenum ion. Mutation of this residue to phenylalanine affects the UV/visible spectrum of the purified MoVI form of dimethylsulfoxide reductase resulting in the loss of the characteristic transition at 720 nm. W116 plays a critical role in stabilizing the hexacoordinate monooxo MoVI form of the enzyme and prevents the formation of a dioxo pentacoordinate MoVI species); Rhodobacter capsulatus [Ridge 2004]
- molybdenum cofactor (two desoxo molybdenum(V) complexes are synthesized and characterized as models for the paramagnetic high-g split intermediate observed in the catalytic cycle of dimethyl sulfoxide reductase (DMSOR), analysis of extended X-ray absorption fine structure (EXAFS) and electron paramagnetic resonance (EPR) data. A 6-coordinate [(PDT)2Mo(OH)(OSer)]- structure (PDT = pyranopterin dithiolene) is supported for a high-g split with four S donors from two PDT ligands, a coordinated hydroxyl ligand, and a serinate O donor. This geometry orients the redox orbital toward the substrate access channel for the two-electron reduction of substrates. Detailed overview); Rhodobacter capsulatus, Cereibacter sphaeroides [Kc 2021]
- molybdo-bis(pyranopterin guanine dinucleotide); Escherichia coli [Tang 2013]
- molybdopterin; Escherichia coli [Ha 2014]
- molybdopterin guanine dinucleotide; Escherichia coli [Rothery 1999]

References:
[Schneider 1996] Schneider, F.; Lowe, F.; Huber, R.; Schindelin, H.; Kisker, C.; Knablein, J. Crystal structure of dimethyl sulfoxide reductase from Rhodobacter capsulatus at 1.88 Ang resolution (1996), J. Mol. Biol., 263, 53-69.
[Fischer 1993] Fischer, B.; Schmalle, H.; Dubler, E.; Viscontini, M. Molybdenum-pterin complexes: A functional and structural model for the binding site in the enzyme dimethyl sulfoxide reductase (1993), Adv. Exp. Med. Biol., 338, 369-372.
[Hilton 1996] Hilton, J.; Rajagopalan, K. Identification of the molybdenum cofactor of dimethyl sulfoxide reductase from Rhodobacter sphaeroides f. sp. denitrificans as bis(molybdopterin guanine dinucleotide)molybdenum (1996), Arch. Biochem. Biophys., 325, 139-143.
[Adams 1999] Adams, B.; Smith, A.T.; Bailey, S.; McEwan, A.G.; Bray, R.C. Reactions of dimethylsulfoxide reductase from Rhodobacter capsulatus with dimethyl sulfide and with dimethyl sulfoxide: complexities revealed by conventional and stopped-flow spectrophotometry (1999), Biochemistry, 38, 8501-8511.
[Bray 2001] Bray, R.C.; Adams, B.; Smith, A.T.; Richards, R.L.; Lowe, D.J.; Bailey, S. Reactions of dimethylsulfoxide reductase in the presence of dimethyl sulfide and the structure of the dimethyl sulfide-modified enzyme (2001), Biochemistry, 40, 9810-9820.
[Cheng 2005] Cheng, V.W.; Rothery, R.A.; Bertero, M.G.; Strynadka, N.C.; Weiner, J.H. Investigation of the environment surrounding iron-sulfur cluster 4 of Escherichia coli dimethylsulfoxide reductase (2005), Biochemistry, 44, 8068-8077.
[Abo 1995] Abo, M.; Tachibana, M.; Okubo, A.; Yamazaki, S. Enantioselective deoxygenation of alkyl aryl sulfoxides by DMSO reductase from Rhodobacter sphaeroides f.s. denitrificans (1995), Bioorg. Med. Chem., 3, 109-112.
[Miguel 1991] Miguel, L.; Meganthan, R. Electron donors and the quinone involved in dimethyl sulfoxide reduction in Escherichia coli (1991), Curr. Microbiol., 22, 109-115.
[McNamara 2005] McNamara, J.; Hillier, I.; Bhachu, T.; Garner, C. The nature and function of the catalytic centres of the DMSO reductases (2005), Dalton Trans., 2005, 3572-3579.
[Solomon 1997] Solomon, P.S.; Lane, I.; Hanson, G.R.; McEwan, A.G. Characterisation of the pterin molybdenum cofactor in dimethylsulfoxide reductase of Rhodobacter capsulatus (1997), Eur. J. Biochem., 246, 200-203.
[Simala-Grant 1998] Simala-Grant, J.L.; Weiner, J.H. Modulation of the substrate specificity of Escherichia coli dimethylsulfoxide reductase (1998), Eur. J. Biochem., 251, 510-515.
[Ridge 2004] Ridge, J.P.; Aguey-Zinsou, K.F.; Bernhardt, P.V.; Hanson, G.R.; McEwan, A.G. The critical role of tryptophan-116 in the catalytic cycle of dimethylsulfoxide reductase from Rhodobacter capsulatus (2004), FEBS Lett., 563, 197-202.
[Daruwala 1991] Daruwala, R.; Meganathan, R. Dimethyl sulfoxide reductase is not required for trimethylamine N-oxide reduction in Escherichia coli (1991), FEMS Microbiol. Lett., 83, 255-259.
[Baltes 2003] Baltes, N.; Hennig-Pauka, I.; Jacobsen, I.; Gruber, A.; Gerlach, G. Identification of dimethyl sulfoxide reductase in Actinobacillus pleuropneumoniae and its role in infection (2003), Infect. Immun., 71, 6784-6792.
[George 2007a] George, G.; Doonan, C.; Rothery, R.; Boroumand, N.; Weiner, J. X-ray absorption spectroscopic characterization of the molybdenum site of Escherichia coli dimethyl sulfoxide reductase (2007), Inorg. Chem., 46, 2-4.
[George 2007b] George, G.; Nelson, K.; Harris, H.; Doonan, C.; Rajagopalan, K. Interaction of product analogues with the active site of Rhodobacter sphaeroides dimethyl sulfoxide reductase (2007), Inorg. Chem., 46, 3097-3104.
[Sambasivarao 1991] Sambasivarao, D.; Weiner, J. Dimethyl sulfoxide reductase of Escherichia coli: An investigation of function and assembly by use of in vivo complementation (1991), J. Bacteriol., 173, 5935-5943.
[Zhao 1998] Zhao, Z.; Weiner, J. Interaction of 2-n-heptyl-4-hydroxyquinoline-N-oxide with dimethyl sulfoxide reductase of Escherichia coli (1998), J. Biol. Chem., 273, 20758-20763.
[Rothery 1999] Rothery, R.A.; Trieber, C.A.; Weiner, J.H. Interactions between the molybdenum cofactor and iron-sulfur clusters of Escherichia coli dimethylsulfoxide reductase (1999), J. Biol. Chem., 274, 13002-13009.
[Johnson 2001] Johnson, K.; Rajagopalan, K. An active site tyrosine influences the ability of the dimethyl sulfoxide reductase family of molybdopterin enzymes to reduce S-oxides (2001), J. Biol. Chem., 276, 13178-13185.
[Stewart 2000] Stewart, L.J.; Bailey, S.; Bennett, B.; Charnock, J.M.; Garner, C.D.; McAlpine, A.S. Dimethylsulfoxide reductase: an enzyme capable of catalysis with either molybdenum or tungsten at the active site (2000), J. Mol. Biol., 299, 593-600.
[Simala-Grant 1996] Simala-Grant, J.; Weiner, J. Kinetic analysis and substrate specificity of Escherichia coli dimethyl sulfoxide reductase (1996), Microbiology, 142, 3231-3239.
[Hanlon 1998] Hanlon, S.; Graham, D.; Hogan, P.; Holt, R.; Reeve, C.; Shaw, A.; McEwan, A. Asymmetric reduction of racemic sulfoxides by dimethyl sulfoxide reductases from Rhodobacter capsulatus, Escherichia coli and Proteus species (1998), Microbiology, 144, 2247-2253.
[Masui 1992] Masui, H.; Fukase, Y.; Satoh, T. Accumulation on the cytoplasmic membrane of the precursor to dimethyl sulfoxide reductase in molybdenum cofactor-deficient mutants of Rhodobacter sphaeroides f. sp. denitrificans (1992), Plant Cell Physiol., 33, 463-469.
[Turner 1997] Turner, R.; Busaan, J.; Lee, J.; Michalak, M.; Weiner, J. Expression and epitope tagging of the membrane anchor subunit (DmsC) of Escherichia coli dimethyl sulfoxide reductase (1997), Protein Eng., 10, 285-290.
[Schindelin 1996] Schindelin, H.; Kisker, C.; Hilton, J.; Rajagopalan, K.; Rees, D. Crystal structure of DMSO reductase: Redox-linked changes in molybdopterin coordination (1996), Science, 272, 1615-1621.
[Tang 2013] Tang, H.; Rothery, R.A.; Weiner, J.H. A variant conferring cofactor-dependent assembly of Escherichia coli dimethylsulfoxide reductase (2013), Biochim. Biophys. Acta, 1827, 730-737.
[Hernandez-Marin 2010] Hernandez-Marin, E.; Ziegler, T. A kinetic study of dimethyl sulfoxide reductase based on density functional theory (2010), Can. J. Chem., 88, 683-693.
[Tang 2011] Tang, H.; Rothery, R.A.; Voss, J.E.; Weiner, J.H. Correct assembly of iron-sulfur cluster FS0 into Escherichia coli dimethyl sulfoxide reductase (DmsABC) is a prerequisite for molybdenum cofactor insertion (2011), J. Biol. Chem., 286, 15147-15154.
[Li 2013] Li, J.; Mata, R.; Ryde, U. Large density-functional and basis-set effects for the DMSO reductase catalyzed oxo-transfer reaction (2013), J. Chem. Theory Comput., 9, 1799-1807.
[Ha 2014] Ha, Y.; Tenderholt, A.L.; Holm, R.H.; Hedman, B.; Hodgson, K.O.; Solomon, E.I. Sulfur K-edge X-ray absorption spectroscopy and density functional theory calculations on monooxo Mo(IV) and bisoxo Mo(VI) bis-dithiolenes insights into the mechanism of oxo transfer in sulfite oxidase and its relation to the mechanism of DMSO reductase (2014), J. Am. Chem. Soc., 136, 9094-9105 .
[Xiong 2017] Xiong, L.; Jian, H.; Xiao, X. Deep-sea bacterium Shewanella piezotolerans WP3 has two dimethyl sulfoxide reductases in distinct subcellular locations (2017), Appl. Environ. Microbiol., 83, e01262-17 .
[Dhouib 2021] Dhouib, R.; Nasreen, M.; Othman, D.S.M.P.; Ellis, D.; Lee, S.; Essilfie, A.T.; Hansbro, P.M.; McEwan, A.G.; Kappler, U. The DmsABC sulfoxide reductase supports virulence in non-typeable Haemophilus influenzae (2021), Front. Microbiol., 12, 686833 .
[Kc 2021] Kc, K.; Yang, J.; Kirk, M.L. Addressing serine lability in a paramagnetic dimethyl sulfoxie reductase catalytic intermediate (2021), Inorg. Chem., 60, 9233-9237 .
[Miralles-Robledillo 2019] Miralles-Robledillo, J.M.; Torregrosa-Crespo, J.; Martinez-Espinosa, R.M.; Pire, C. DMSO reductase family phylogenetics and applications of extremophiles (2019), Int. J. Mol. Sci., 20, 3349 .
[Pacheco 2018] Pacheco, J.; Niks, D.; Hille, R. Kinetic and spectroscopic characterization of tungsten-substituted DMSO reductase from Rhodobacter sphaeroides (2018), J. Biol. Inorg. Chem., 23, 295-301 .
[Mintmier 2021] Mintmier, B.; McGarry, J.M.; Bain, D.J.; Basu, P. Kinetic consequences of the endogenous ligand to molybdenum in the DMSO reductase family a case study with periplasmic nitrate reductase (2021), J. Biol. Inorg. Chem., 26, 13-28 .
[Kirk 2020] Kirk, M.L.; Kc, K. Molybdenum and tungsten cofactors and the reactions they catalyze (2020), Met. Ions Life Sci., 20, 313-342 .
[Wells 2020] Wells, M.; Kanmanii, N.J.; Al Zadjali, A.M.; Janecka, J.E.; Basu, P.; Oremland, R.S.; Stolz, J.F. Methane, arsenic, selenium and the origins of the DMSO reductase family (2020), Sci. Rep., 10, 10946 .